Organism: Methanocorpusculum labreanum (strain ATCC 43576 / DSM 4855 / Z)

Sub-pathway: N(2)-acetyl-L-ornithine from L-glutamate
Step 2 of 4: Acetylglutamate kinase, gene argB (Mlab_1641), UniProt A2STZ6, EC 2.7.2.8
  N-acetyl-L-glutamate + ATP = N-acetyl-L-glutamyl 5-phosphate + ADP [RHEA:14629]
  Location: Cytoplasm
  Evidence for the pathway: by sequence model
Step 3 of 4: N-acetyl-gamma-glutamyl-phosphate reductase, gene argC (Mlab_1639), UniProt A2STZ4, EC 1.2.1.38
  N-acetyl-L-glutamate 5-semialdehyde + phosphate + NADP(+) = N-acetyl-L-glutamyl 5-phosphate + NADPH + H(+) [RHEA:21588]
  Location: Cytoplasm
  Function: Catalyzes the NADPH-dependent reduction of N-acetyl-5-glutamyl phosphate to yield N-acetyl-L-glutamate 5-semialdehyde.
  Evidence for the pathway: by sequence model

Sub-pathway: carbamoyl phosphate from bicarbonate
Step 1 of 1: Carbamoyl phosphate synthase large chain, gene carB (Mlab_0283), UniProt A2SQ53, EC 6.3.4.16, 6.3.5.5
  hydrogencarbonate + L-glutamine + 2 ATP + H2O = carbamoyl phosphate + L-glutamate + 2 ADP + phosphate + 2 H(+) [RHEA:18633]
  hydrogencarbonate + NH4(+) + 2 ATP = carbamoyl phosphate + 2 ADP + phosphate + 2 H(+) [RHEA:18029]
  Cofactors: Mg(2+), Mn(2+)
  Function: Large subunit of the glutamine-dependent carbamoyl phosphate synthetase (CPSase). CPSase catalyzes the formation of carbamoyl phosphate from the ammonia moiety of glutamine, carbonate, and phosphate donated by ATP, constituting the first step of 2 biosynthetic pathways, one leading to arginine and/or urea and the other to pyrimidine nucleotides. The large subunit (synthetase) binds the substrates ammonia (free or transferred from glutamine from the small subunit), hydrogencarbonate and ATP and carries out an ATP-coupled ligase reaction, activating hydrogencarbonate by forming carboxy phosphate which reacts with ammonia to form carbamoyl phosphate.
  Evidence for the pathway: by sequence model

Sub-pathway: L-arginine from L-ornithine and carbamoyl phosphate
Step 1 of 3: Ornithine carbamoyltransferase, gene argF (Mlab_0315), UniProt A2SQ85, EC 2.1.3.3
  carbamoyl phosphate + L-ornithine = L-citrulline + phosphate + H(+) [RHEA:19513]
  Location: Cytoplasm
  Evidence for the pathway: by sequence model
Step 3 of 3: Argininosuccinate lyase, gene argH (Mlab_0576), UniProt A2SQZ4, EC 4.3.2.1
  2-(N(omega)-L-arginino)succinate = fumarate + L-arginine [RHEA:24020]
  Location: Cytoplasm
  Evidence for the pathway: by sequence model

Pathway: L-arginine biosynthesis (amino-acid biosynthesis) in Methanocorpusculum labreanum (strain ATCC 43576 / DSM 4855 / Z).
